Possible Homo sapiens genes, matched automatically to the figure's text: MATN1

Caption: Free sialic acid metabolism and transport. See the Discussion for details. Numbers 1–5 designate the metabolic steps that we investigated in the five CAFSA patients, with steps 1, 2, 4 and 5 indicating the four candidate genes sequenced in the free sialic acid biosynthetic pathway that did not reveal any mutation.
Paper: Cerebellar ataxia with elevated cerebrospinal free sialic acid (CAFSA). F. Mochel, et al. Brain. 2009 Mar;132(3):801-809. PMC2724924, F4
Pathway figure: Free sialic acid metabolism and transport
